# PDCD5 (programmed cell death 5)

Organism: Homo sapiens
Source: CollecTRI2
Regulator class: other regulator or complex
Content: signed links from curated resources and from text mining of abstracts (ExTRI2); counts in brackets are statements of an increase or a decrease

Activated targets (1):
- FOXP3 (forkhead box P3): GOA; PMID 24012345
